Caption: The reported characterized Ca2+signaling pathways and the proposed possible fourth pathway mediated by the SCAMK proteins. The schematic Ca2+ wave stands for Ca2+ signals. The pathways I and II are shown in bluish lines indicating they are evolutionarily related. The pathways III and IV are shown in reddish lines showing they are evolutionarily related, although the proposed fourth pathway still needs future biochemical validation. The pathway I CCaMK is only found in land plants, and CaMKIs, IIs, IVs are found in animal, fungi, myxamoeba, Dictiostelium. The pathway II is found only in plants and certain protists. The pathway III is found in plants and Excavata. The pathway IV is found in Metakinetoplastina protists
Paper: Identification of a novel fused gene family implicates convergent evolution in eukaryotic calcium signaling. Fei Chen, et al. BMC Genomics. 2018;19:306. PMC5924475, Fig. 6
Pathway figure: Reported characterized Ca2+signaling pathways and the proposed possible fourth pathway mediated by the SCAMK proteins
